Regulon: arnR regulon
Organism: Corynebacterium glutamicum ATCC 13032
Source: Abasy Atlas
Regulator gene: cg1340

Repressed targets (6):
- cg1342, nitrate reductase delta chain: strong evidence
- cg1344, nitrate reductase 2, alpha subunit: strong evidence
- cg1345, nitrate/nitrite transporter: strong evidence
- hmp (cg3141), flavohemoprotein: strong evidence
- narI (cg1341), respiratory nitrate reductase 2 gamma chain: strong evidence
- narH (cg1343), respiratory nitrate reductase oxidoreduct: strong evidence

Targets with both effects (1):
- arnR (cg1340), hypothetical protein: strong evidence
